Protein complexes predicted from mass spectrometry experiments, hu.MAP 3.0, confidence level 1 of 6 (1 is the highest)
Organism: Homo sapiens
Each line gives the genes, then the name.

GABRA3, TMEM131 -> Complex 02000.1
TMCC2, HDGFL3 -> Complex 02001.1
VWA5A, KIF12, CREBZF -> Complex 02002.1
MPI, LACTB2 -> Complex 02003.1
SPCS3, SEC11A, SPCS2, PVRIG, SEC11C, RTN4R, TREM1, SPCS1 -> Complex 02004.1
MORC1, MORC2 -> Complex 02005.1
DHFR, ABCF3 -> Complex 02006.1
TMEM53, TMEM270, LDAF1 -> Complex 02007.1
BLM, PLA2G15 -> Complex 02008.1
MAP3K15, SIRAL2, TNFSF13B -> Complex 02009.1
KIF14, BLZF1, TMED7 -> Complex 02010.1
U2AF1, FAM133B, SCAF11 -> Complex 02011.1
GOLGA7, ZDHHC8 -> Complex 02012.1
HNRNPA1, HNRNPA1L2 -> Complex 02013.1
ALDH1A1, BPIFB2, ITLN2 -> Complex 02014.1
PTGR3, JMY, GKN1 -> Complex 02015.1
CYP2J2, MINDY2 -> Complex 02016.1
TLR5, ACOT12 -> Complex 02017.1
SLC6A6, SLC41A3, NMUR2 -> Complex 02018.1
DDX39A, ZC3H11A, DDX39B, THOC7, THOC2, THOC3, SPEN -> Complex 02019.1
FBXL14, TTC9C, FBH1 -> Complex 02020.1
MT1G, MT1M -> Complex 02021.1
HGS, TCEA1, STAM, TGM7 -> Complex 02022.1
INSR, IGF1R -> Complex 02023.1
OR2A4, HPGD, EPHX2, PTK6, CYB5R2, TPRG1, KCTD4, TPPP3, SLC6A14 -> Complex 02024.1
MAGEA8, MLLT10, MLLT6, DOT1L -> Complex 02025.1
ZYG11A, ZNF695 -> Complex 02026.1
ATP1A1, SEC61B, SLC38A5, ATAD3A -> Complex 02027.1
GABARAPL2, TBC1D25 -> Complex 02028.1
HCFC1, NFE2L3 -> Complex 02029.1
PPIAL4C, SERPINB9, ST3GAL3, DDIAS -> Complex 02030.1
BCL10, BIRC3, MIS18BP1, MALT1 -> Complex 02031.1
PITPNM1, ZFPL1, OSBP, KLRD1, PITPNM3, OSBPL6, OSBPL3, VAPA -> Complex 02032.1
CAND2, ALDH3A2 -> Complex 02033.1
RGPD3, VAV2, SHC2 -> Complex 02034.1
PGRMC1, CYP1A2, CYP2B6 -> Complex 02035.1
CMTM2, PRADC1 -> Complex 02036.1
ACAA1, RIDA, ACOX1, ACBD7 -> Complex 02037.1
DSC2, PTK7, CELSR1 -> Complex 02038.1
KIR3DL2, PDLIM4 -> Complex 02039.1
